MNXR185093: reaction in the MetaNetX namespace

Reaction: loganate + Flavin + H2O = 7-deoxyloganate + Reduced flavin + O2
Not balanced or not checked.
Compounds:
- loganate (MNXM2252; chebi:18052), C16H23O10, charge -1, SMILES C[C@@H]1[C@H]2[C@H](O[C@@H]3O[C@H](CO)[C@@H](O)[C@H](O)[C@H]3O)OC=C(C(=O)[O-])[C@H]2C[C@@H]1O
- Flavin (MNXM729101; seedM:cpd11630), C12H9N4O2*, charge 0, SMILES [*]N1C2=CC(C)=C(C)C=C2N=C2C(=O)NC(=O)N=C21
- H2O (WATER; mnx:WATER), H2O, charge 0, SMILES [H]O[H]
- 7-deoxyloganate (MNXM5578; chebi:76844), C16H23O9, charge -1, SMILES C[C@H]1CC[C@@H]2C(C(=O)[O-])=CO[C@@H](O[C@@H]3O[C@H](CO)[C@@H](O)[C@H](O)[C@H]3O)[C@@H]21
- Reduced flavin (MNXM728242; seedM:cpd21035), C12H11N4O2*, charge 0, SMILES [*]N1C2=CC(C)=C(C)C=C2NC2C(=O)NC(=O)N=C21
- O2 (MNXM735438; chebi:15379), O2, charge 0, SMILES O=O
EC numbers: 1.14.14.cm

The same reaction in each source database:
- ModelSEED rxn43337: O2 + 7-Deoxyloganate + Reduced flavin = H2O + H+ + Loganate + Flavin
